A biochemical reaction

Equation
5-Fluoromuconolactone + H2O <=> 2-Maleylacetate + Hydrofluoric acid

Compounds
- H2O (C00001, H2O)
- 2-Maleylacetate (C02222, C6H6O5)
- 5-Fluoromuconolactone (C16477, C6H5FO4)
- Hydrofluoric acid (C16487, HF)

Substrate-product pairs
- 2-Maleylacetate / 5-Fluoromuconolactone (RC01907)

Pathways
- Fluorobenzoate degradation (map00364)
- Microbial metabolism in diverse environments (map01120)

The reaction described above: 5-fluoromuconolactone lactonohydrolase
KEGG reaction R08120

Enzymes
- carboxymethylenebutenolidase (EC 3.1.1.45)

Orthologs
- carboxymethylenebutenolidase (clcD, K01061): human CMBL; budding yeast YDL086W; Arabidopsis AT2G32520; E. coli ysgA
